Charged-ALA-tRNAs (cpd26688) in ModelSEED biochemistry

formula C31H40N12O22P3R, charge -2; SMILES *OP(=O)([O-])OC[C@H]1O[C@@H](n2ccc(N)nc2=O)[C@H](O)[C@@H]1OP(=O)([O-])OC[C@H]1O[C@@H](n2ccc(N)nc2=O)[C@H](O)[C@@H]1OP(=O)([O-])OC[C@H]1O[C@@H](n2cnc3c(N)ncnc32)[C@H](O)[C@@H]1OC(=O)[C@H](C)[NH3+]

Synonyms: an L-alanyl-[tRNAAla]

MetaCyc Charged-ALA-tRNAs

Formed in:
- ATP + L-Alanine + ALA-tRNAs <=> PPi + AMP + H+ + Charged-ALA-tRNAs (rxn19082, EC 6.1.1.7)
Consumed in:
- UDPMurAc(oyl-L-Ala-D-gamma-Glu-L-Lys-D-Ala-D-Ala) + Charged-ALA-tRNAs <=> UDP-N-acetylmuramoyl-L-alanyl-D-glutamyl-N6-(L-alanyl)-L-lysyl-D- alanyl-D-alanine + ALA-tRNAs (rxn17489, EC 2.3.2.10)
- H+ + Charged-ALA-tRNAs + L-1-PHOSPHATIDYL-GLYCEROL <=> 3-O-L-Alanyl-1-O-phosphatidylglycerol + ALA-tRNAs (rxn19084, EC 2.3.2.11)
- N-acetylmuramoyl-L-alanyl-D-isoglutaminyl-N6-(L-alanyl)-L-lysyl-D-alanyl-D-alanine-diphosphoundecaprenyl-N-acetylglucosamine + Charged-ALA-tRNAs <=> ALA-tRNAs + UDP-N-acetylmuramoyl-L-alanyl-D-isglutaminyl-N6-(L-alanyl-L-alanyl)-L-lysyl-D-alanyl-D-alanine (rxn21623, EC 2.3.2.-)
- GlcNAc-(1->4)-MurNAc(oyl-L-Ala-gamma-D-iGln-L-Lys-D-Ala-D-Ala)-diphosphoundecaprenol + Charged-ALA-tRNAs <=> ALA-tRNAs + N-acetylmuramoyl-L-alanyl-D-isoglutaminyl-N6-(L-alanyl)-L-lysyl-D-alanyl-D-alanine-diphosphoundecaprenyl-N-acetylglucosamine (rxn21625, EC 2.3.2.16)